Compound: 2-Acyl-4-prenylphloroglucinol
KEGG compound C21499

## Properties
- Formula: C12H13O4R

## Reactions
- Dimethylallyl diphosphate + 2-Acylphloroglucinol <=> Diphosphate + 2-Acyl-4-prenylphloroglucinol (R11609, EC 2.5.1.136)
- Dimethylallyl diphosphate + 2-Acyl-4-prenylphloroglucinol <=> Diphosphate + 2-Acyl-4,6-bisprenylphloroglucinol (R11610, EC 2.5.1.137)

## Comment
- Generic compound in reaction hierarchy

## Cross-references
- PubChem: 333497482
